Pathway: 4-aminobutanoate degradation
Organism: Hylobates lar (Lar gibbon) (White-handed gibbon)

Class: Amino-acid degradation

Member: Succinate-semialdehyde dehydrogenase, mitochondrial, gene ALDH5A1, UniProt Q3MSM3, EC 1.2.1.24
  succinate semialdehyde + NAD(+) + H2O = succinate + NADH + 2 H(+) [RHEA:13217]
  Regulation: Redox-regulated. Inhibited under oxidizing conditions (By similarity).
  Location: Mitochondrion
